MNXR206134: reaction in the MetaNetX namespace

Reaction: N-acetyl-beta-neuraminate + Ganglioside GA1 (d18:1/12:0) = GM1b + H2O
Not balanced or not checked.
Compounds:
- N-acetyl-beta-neuraminate (MNXM1106047; chebi:58705), C11H18NO9, charge -1, SMILES CC(=O)N[C@H]1[C@H]([C@H](O)[C@H](O)CO)O[C@](O)(C(=O)[O-])C[C@@H]1O
- Ganglioside GA1 (d18:1/12:0) (MNXM1371859; hmdb:HMDB0004900), C56H102N2O23, charge 0, SMILES CCCCCCCCCCCCC/C=C/[C@@H](O)[C@H](CO[C@@H]1O[C@H](CO)[C@@H](O[C@@H]2O[C@H](CO)[C@H](O[C@@H]3O[C@H](CO)[C@H](O)[C@H](O[C@@H]4O[C@H](CO)[C@H](O)[C@H](O)[C@H]4O)[C@H]3NC(C)=O)[C@H](O)[C@H]2O)[C@H](O)C1O)NC(=O)CCCCCCCCCCC
- GM1b (MNXM1563995; vmhM:gm1b_hs), C56H95N3O31*, charge -1, SMILES [*]C(=O)N[C@@H](CO[C@@H]1O[C@H](CO)[C@@H](O[C@@H]2O[C@H](CO)[C@H](O[C@@H]3O[C@H](CO)[C@H](O)[C@H](O[C@@H]4O[C@H](CO)[C@H](O)[C@H](O[C@]5(C(=O)[O-])C[C@H](O)[C@@H](NC(C)=O)[C@H]([C@H](O)[C@H](O)CO)O5)[C@H]4O)[C@H]3NC(C)=O)[C@H](O)[C@H]2O)[C@H](O)[C@H]1O)[C@H](O)/C=C/CCCCCCCCCCCCC
- H2O (WATER; mnx:WATER), H2O, charge 0, SMILES [H]O[H]

The same reaction in each source database:
- VMH NEU39e: Water + GM1b => N-acetylneuraminate + gibberellin A1(1-)
